EC 4.2.3.189: 9,13-epoxylabda-14-ene synthase

Reaction catalysed:
- peregrinol diphosphate = (13R)-9,13-epoxylabd-14-ene + diphosphate
Comments:
- Isolated from the plant Marrubium vulgare (white horehound) and Vitex agnus-castus (chaste tree).
- Involved in marrubiin biosynthesis.
Class: Lyases (EC 4.-.-.-) > Carbon-oxygen lyases (EC 4.2.-.-) > Acting on phosphates (EC 4.2.3.-)
Rhea reactions: peregrinol diphosphate = (13R)-9,13-epoxylabd-14-ene + diphosphate (RHEA:54512)
Cofactors recorded on its proteins: Mg(2+) (2)
Pathways recorded on its proteins:
- Secondary metabolite biosynthesis; terpenoid biosynthesis (2)

Swiss-Prot proteins (2 in 2 organisms):
- Marrubium vulgare (White horehound): ELS (A0A075FBG7)
- Vitex agnus-castus (Chaste tree): TPS2 (A0A2K9RFZ2)
